Reaction catalysed:
- Exohydrolysis of the alpha-D-GalA-(1->2)-alpha-L-Rha bond in rhamnogalacturonan oligosaccharides with initial inversion of configuration releasing D-galacturonic acid from the non-reducing end of rhamnogalacturonan oligosaccharides

This is EC 3.2.1.173, rhamnogalacturonan galacturonohydrolase.
Other names: RG-galacturonohydrolase
Class: Hydrolases (EC 3.-.-.-) > Glycosylases (EC 3.2.-.-) > Glycosidases, i.e. enzymes hydrolyzing O- and S-glycosyl compounds (EC 3.2.1.-)
Comments:
- The enzyme is part of the degradation system for rhamnogalacturonan I in Aspergillus aculeatus.
